MNXR200365: reaction in the MetaNetX namespace

Reaction: diphosphate + (L-glutaminyl)adenylate = H(+) + L-glutamine + ATP
Mass and charge balanced.
Compounds:
- diphosphate (MNXM11; chebi:33019), HO7P2, charge -3, SMILES [H]OP(=O)([O-])OP(=O)([O-])[O-]
- (L-glutaminyl)adenylate (MNXM1560071; metacycM:CPD-26474), C15H22N7O9P, charge 0, SMILES NC(=O)CC[C@H]([NH3+])C(=O)OP(=O)([O-])OC[C@H]1O[C@@H](N2C=NC3=C(N)N=CN=C32)[C@H](O)[C@@H]1O
- H(+) (MNXM1; mnx:PROTON), H, charge 1, SMILES [H+]
- L-glutamine (MNXM37; chebi:58359), C5H10N2O3, charge 0, SMILES NC(=O)CC[C@H]([NH3+])C(=O)[O-]
- ATP (MNXM3; chebi:30616), C10H12N5O13P3, charge -4, SMILES NC1=NC=NC2=C1N=CN2[C@@H]1O[C@H](COP(=O)([O-])OP(=O)([O-])OP(=O)([O-])[O-])[C@@H](O)[C@H]1O

The same reaction in each source database:
- MetaCyc RXN-23894: L-glutamine + ATP + H+ => (L-glutaminyl)adenylate + diphosphate
